Pathway: dTMP biosynthesis via salvage pathway
Organism: Shewanella amazonensis (strain ATCC BAA-1098 / SB2B)

Class: Pyrimidine metabolism

Sub-pathway: dTMP from thymine
Step 1 of 2: Thymidine phosphorylase, gene deoA (Sama_0974), UniProt A1S475, EC 2.4.2.4
  thymidine + phosphate = 2-deoxy-alpha-D-ribose 1-phosphate + thymine [RHEA:16037]
  Function: The enzymes which catalyze the reversible phosphorolysis of pyrimidine nucleosides are involved in the degradation of these compounds and in their utilization as carbon and energy sources, or in the rescue of pyrimidine bases for nucleotide synthesis.
  Evidence for the pathway: by sequence model
